Ribose-phosphate pyrophosphokinase (UniProt Q53FW2, HMDBP10669)

Organism: Homo sapiens
Type: enzyme
General function: Involved in magnesium ion binding
Specific function: ATP + D-ribose 5-phosphate = AMP + 5-phospho- alpha-D-ribose 1-diphosphate
Domains: Pribosyltran (PF00156)

Associated metabolites
D-Ribose 5-phosphate

Gene Ontology
Function: cation binding; diphosphotransferase activity; ribose phosphate diphosphokinase activity; ion binding; metal ion binding; binding; catalytic activity; transferase activity; transferase activity, transferring phosphorus-containing groups; magnesium ion binding
Process: cellular biosynthetic process; biosynthetic process; nucleobase, nucleoside, nucleotide and nucleic acid metabolic process; nucleoside phosphate metabolic process; nucleobase, nucleoside and nucleotide metabolic process; nucleotide metabolic process; nucleoside metabolic process; cellular nitrogen compound metabolic process; nitrogen compound metabolic process; metabolic process; nucleotide biosynthetic process; nucleoside monophosphate metabolic process; nucleoside monophosphate biosynthetic process; ribonucleoside monophosphate biosynthetic process

References
PMID 8125298, PMID 9373149